Organism: Saccharomyces cerevisiae S288C
EC: 1.3.1.124
Location: Peroxisome
General function: Involved in oxidoreductase activity
Specific function: Auxiliary enzyme of beta-oxidation. Participates in the degradation of unsaturated fatty enoyl-CoA esters having double bonds in both even- and odd-numbered positions in peroxisome. Catalyzes the NADP-dependent reduction of 2,4-dienoyl-CoA to yield trans-3-enoyl-CoA. Dispensable for growth and sporulation on solid acetate and oleate media, but is essential for these processes to occur on petroselineate

Metabolites
NADPH; NADP

Gene Ontology
Function: binding; oxidoreductase activity; catalytic activity
Process: oxidation reduction; metabolic process

References
PMID 7725799, PMID 9169873, PMID 17322287, PMID 7969036, PMID 9268358, PMID 9427398, PMID 11170837

Protein: Peroxisomal 2,4-dienoyl-CoA reductase SPS19 (SPS19, YNL202W, UniProt P32573); also called Sporulation-specific protein SPX19